Causal activity model. Organism: Mus musculus.

1. pyruvate carboxylase activity, enabled by Pcx [mutant phenotype: PMID 31006591]
   occurs in: mitochondrial matrix
   part of: gluconeogenesis [PMID 23423574, PMID 31006591]
   provides input for step 2 (Got2 L-aspartate:2-oxoglutarate transaminase activity)

2. L-aspartate:2-oxoglutarate transaminase activity, enabled by Got2 [direct assay: PMID 4193185]
   occurs in: mitochondrial matrix [PMID 4193185]
   part of: gluconeogenesis
   provides input for step 5 (Slc25a13 acidic amino acid transmembrane transporter activity); step 4 (Slc25a12 acidic amino acid transmembrane transporter activity); step 3 (Slc25a11 oxoglutarate:malate antiporter activity)

3. oxoglutarate:malate antiporter activity, enabled by Slc25a11 [mutant phenotype: PMID 35507647]
   occurs in: mitochondrial inner membrane [PMID 35507647]
   part of: gluconeogenesis [PMID 35507647]
   provides input for step 6 (Got1 L-aspartate:2-oxoglutarate transaminase activity)

4. acidic amino acid transmembrane transporter activity, enabled by Slc25a12 [mutant phenotype: PMID 15987682]
   occurs in: mitochondrial inner membrane [PMID 15987682]
   part of: gluconeogenesis
   provides input for step 6 (Got1 L-aspartate:2-oxoglutarate transaminase activity)

5. acidic amino acid transmembrane transporter activity, enabled by Slc25a13 [mutant phenotype: PMID 14701727]
   occurs in: mitochondrial inner membrane [PMID 14701727]
   part of: gluconeogenesis [PMID 14701727]
   provides input for step 6 (Got1 L-aspartate:2-oxoglutarate transaminase activity)

6. L-aspartate:2-oxoglutarate transaminase activity, enabled by Got1 [direct assay: PMID 4193185]
   occurs in: cytosol [PMID 4193185]
   part of: gluconeogenesis [PMID 17545671, PMID 3182750]
   provides input for step 7 (Pck1 phosphoenolpyruvate carboxykinase (GTP) activity)

7. phosphoenolpyruvate carboxykinase (GTP) activity, enabled by Pck1 [mutant phenotype: PMID 10938127, PMID 15347677]
   occurs in: cytosol
   part of: gluconeogenesis [PMID 10938127, PMID 15347677, PMID 19643083, PMID 34156032]
   provides input for step 8 (Eno1 phosphopyruvate hydratase activity)

8. phosphopyruvate hydratase activity, enabled by Eno1 [mutant phenotype: PMID 30679508]
   occurs in: cytosol
   part of: gluconeogenesis [PMID 30679508]
   provides input for step 9 (Pgam1 phosphoglycerate mutase activity)

9. phosphoglycerate mutase activity, enabled by Pgam1 [direct assay: PMID 11250083]
   occurs in: cytosol
   part of: gluconeogenesis [PMID 24958256]
   provides input for step 10 (Pgk1 phosphoglycerate kinase activity)

10. phosphoglycerate kinase activity, enabled by Pgk1 [direct assay: PMID 4817529]
   occurs in: cytosol [PMID 4262895]
   part of: gluconeogenesis [PMID 19643083]
   provides input for step 11 (Gapdh glyceraldehyde-3-phosphate dehydrogenase (NAD+) (phosphorylating) activity)

11. glyceraldehyde-3-phosphate dehydrogenase (NAD+) (phosphorylating) activity, enabled by Gapdh [direct assay: PMID 28258188]
   occurs in: cytosol
   part of: gluconeogenesis [PMID 28258188]
   provides input for step 13 (Aldoc fructose-bisphosphate aldolase activity); step 12 (Tpi1 triose-phosphate isomerase activity)

12. triose-phosphate isomerase activity, enabled by Tpi1 [direct assay: PMID 19289113]
   occurs in: cytosol
   part of: gluconeogenesis [PMID 31891762]
   provides input for step 13 (Aldoc fructose-bisphosphate aldolase activity)

13. fructose-bisphosphate aldolase activity, enabled by Aldoc [direct assay: PMID 4337889]
   occurs in: cytosol
   part of: gluconeogenesis [PMID 24958256]
   provides input for step 14 (Fbp1 fructose 1,6-bisphosphate 1-phosphatase activity)

14. fructose 1,6-bisphosphate 1-phosphatase activity, enabled by Fbp1 [mutant phenotype: PMID 30150719]
   occurs in: cytosol
   part of: gluconeogenesis [PMID 30150719]
   provides input for step 15 (Gpi1 glucose-6-phosphate isomerase activity)

15. glucose-6-phosphate isomerase activity, enabled by Gpi1 [direct assay: PMID 6986434]
   occurs in: cytosol [PMID 6986434]
   part of: gluconeogenesis [PMID 31891762]
   provides input for step 16 (Slc37a4 glucose 6-phosphate:phosphate antiporter activity)

16. glucose 6-phosphate:phosphate antiporter activity, enabled by Slc37a4 [genetic interaction: PMID 17006547]
   occurs in: endoplasmic reticulum membrane [PMID 17006547]
   part of: gluconeogenesis [PMID 28973635]
   provides input for step 18 (G6pc1 glucose-6-phosphatase activity); step 17 (G6pc3 glucose-6-phosphatase activity)

17. glucose-6-phosphatase activity, enabled by G6pc3 [direct assay: PMID 15661744]
   occurs in: endoplasmic reticulum [PMID 15661744]
   part of: gluconeogenesis [PMID 15661744]

18. glucose-6-phosphatase activity, enabled by G6pc1 [direct assay, mutant phenotype: PMID 29428299, PMID 8407995, PMID 8640227]
   occurs in: endoplasmic reticulum [PMID 8407995]
   part of: gluconeogenesis [PMID 33359667]

Gene products: Aldoc, Eno1, Fbp1, G6pc1, G6pc3, Gapdh, Got1, Got2, Gpi1, Pck1, Pcx, Pgam1, Pgk1, Slc25a11, Slc25a12, Slc25a13, Slc37a4, Tpi1

Model: Gluconeogenesis 3 (Mouse)
Sourced from:gomodel:R-HSA-70263